NO/sGC/cGMP/PKG Signaling Pathway in Regulation of Platelet Function
The Role of NO/sGC/cGMP/PKG Signaling Pathway in Regulation of Platelet Function. Stepan Gambaryan. Cells. 2022 Nov;11(22):3704. PMC9688146, F3

PKG activation inhibits pro-coagulant platelet formation but not platelet apoptosis. Both procoagulant and apoptotic platelets formation at the end lead to platelet death. Procoagulant platelets are formed by strong agonists (thrombin plus collagen) that activate respective receptors which leads to sustain increase of intracellular calcium concentration and activation of TMEM16F and PS surface externalization. Activation of PKG by endogenous NO by different mechanisms inhibited increase of intracellular calcium concentration and procoagulant platelet formation. Bcl-2 mimetics induce platelet apoptosis by activation of caspases pathways; however, in contrast to procoagulant platelets, activation of PKG does not inhibit platelet apoptosis.

Candidate Mus musculus genes, from OCR of the figure and alias matching: Par1, Ps, Lus, Xkr8
